A KEGG ortholog group

Functional classification
* KEGG Orthology (KO) > Brite Hierarchies > Protein families: genetic information processing > Membrane trafficking
* Membrane trafficking > Endosome - Golgi transport > Others > Others

The ortholog described above: Golgi apparatus membrane protein TVP23
KEGG ortholog K26752
Symbol: TVP23

Genes in model organisms
* Homo sapiens (human): TVP23C-CDRT4, TVP23C, TVP23B, TVP23A
* Mus musculus (house mouse): Tvp23a, Tvp23b
* Drosophila melanogaster (fruit fly): CG5021
* Caenorhabditis elegans (nematode): C34D4.4
* Saccharomyces cerevisiae (budding yeast): TVP23
* Arabidopsis thaliana (thale cress): AT1G09330
* Rattus norvegicus (rat): Tvp23a, Tvp23b
* Danio rerio (zebrafish): zgc:112148, tvp23b
* Schizosaccharomyces pombe (fission yeast): tvp23
* Oryza sativa japonica (Japanese rice): 4326837, 4337877

References
* Inadome H et al. Tvp38, Tvp23, Tvp18 and Tvp15: novel membrane proteins in the Tlg2-containing Golgi/endosome compartments of Saccharomyces cerevisiae. Exp Cell Res 313:688-97 (2007) PMID:17178117
